Hydrochloric Acid
Canis lupus familiaris, Comparative Toxicogenomics Database, MeSH D006851

Hydrochloric Acid results in increased expression of protein:
- CXCL8, MMP10, MMP2, MMP9 (PMID 18339021)

Hydrochloric Acid results in increased expression of mRNA:
- FGF7, FGFR2 (PMID 15883737)

Hydrochloric Acid results in decreased expression of mRNA:
- ATP5F1B (PMID 15883737)

Hydrochloric Acid results in increased activity of protein:
- NOS2 (PMID 14621274)

Interactions in context:
- [Hydrochloric Acid co-treated with Bile Acids and Salts] results in decreased expression of ATP5F1B mRNA (PMID 15883737)
- Oxygen inhibits the reaction [Hydrochloric Acid results in increased expression of CXCL8 protein] (PMID 18339021)
- Oxygen inhibits the reaction [Hydrochloric Acid results in increased expression of MMP10 protein] (PMID 18339021)
- Oxygen inhibits the reaction [Hydrochloric Acid results in increased expression of MMP2 protein] (PMID 18339021)
- Oxygen inhibits the reaction [Hydrochloric Acid results in increased expression of MMP9 protein] (PMID 18339021)
